Pathway: peptidoglycan recycling
Organism: Staphylococcus aureus (strain COL)

Class: Cell wall biogenesis

Member: PTS system MurNAc-GlcNAc-specific EIIBC component, gene SACOL0178, UniProt Q5HJI0, EC 2.7.1.-
  N-acetyl-beta-D-muramate-(1->4)-N-acetyl-D-glucosamine(out) + N(pros)-phospho-L-histidyl-[protein] => 6-phospho-N-acetyl-beta-D-muramate-(1->4)-N-acetyl-D-glucosamine(in) + L-histidyl-[protein] [RHEA:66784]
  Location: Cell membrane; Multi-pass membrane protein
  Function: The phosphoenolpyruvate-dependent sugar phosphotransferase system (sugar PTS), a major carbohydrate active transport system, catalyzes the phosphorylation of incoming sugar substrates concomitantly with their translocation across the cell membrane. This system is involved in the uptake and phosphorylation of MurNAc-GlcNAc, the principle peptidoglycan turnover product of S.aureus, yielding cytoplasmic MurNAc 6P-GlcNAc.
  Evidence for the pathway: by similarity
